Association network between microbiome and transcriptome
Airway Microbiota Is Associated with Upregulation of the PI3K Pathway in Lung Cancer. Jun-Chieh J. Tsay, et al. Am J Respir Crit Care Med. 2018 Nov 1;198(9):1188-1198. PMC6221574, F3

Association network between microbiome and transcriptome. Compositionally robust sparse partial least squares (compPLS) was used to evaluate for associations between airway microbiota and transcriptome considering samples from lung cancer, disease control, and healthy control. Analysis was adjusted by smoking status and for paired samples obtained in subjects. Edge colors are representative of negative associations in red and positive associations in blue, and edge weight is scaled to represent the degree of the confidence for the associations. Only taxa identified as having significant correlations are displayed, and size of nodes denotes median relative abundance of taxa at a genus level. The most abundant taxon were: Veillonella, which was positively correlated with ERK/MAPK, T-cell receptor, p53, and cancer pathways; Megasphaera, which was positively correlated with ERK/MAPK, PI3K/Akt, IL-17, and TGF-β; and Bulleidia, which was negatively correlated with similar pathways. ERK = extracellular signal–regulated kinase; FoxO = forkhead box O; MAPK = mitogen-activated protein kinase; NF-κB = nuclear factor-κB; TGF-β = transforming growth factor-β; VEGF = vascular endothelial growth factor; Wnt = wingless/integrated.
